Reaction: Heliannuol A (MNXM126389) = (2S,5R)-2-(2-hydroxypropan-2-yl)-5,9-dimethyl-1-oxaspiro[5.5]undec-8-ene-7,10-dione (MNXM171827)
Not balanced or not checked.

The same reaction in each source database:
- ModelSEED: (-)-heliannuol A = (2S,5R)-2-(2-hydroxypropan-2-yl)-5,9-dimethyl-1-oxaspiro[5.5]undec-8-ene-7,10-dione

Names: RXN-9251.c

Source identifiers: ModelSEED rxn28452
MetaNetX MNXR178314
